Superoxide dismutase [Cu-Zn] (SOD1, UniProt P00441)

Organism: Homo sapiens
Cofactors: 2 Copper, 2 Zinc (II) ion
EC: 1.15.1.1
Copies in the complex: 2

Function:
Destroys radicals which are normally produced within the cells and which are toxic to biological systems.

Reactions catalysed:
2 Superoxide + 2 Hydrogen Ion => Oxygen + Hydrogen peroxide